acetylspiramycin
Danio rerio, Comparative Toxicogenomics Database, MeSH C033163

Acetylspiramycin results in increased expression of mRNA:
- fosab, g6pc1a.1, igfbp1b, man2b2 (PMID 32454074)

Acetylspiramycin results in decreased expression of mRNA:
- aoc1, chia.3 (PMID 32454074)

Effects on cell and tissue processes:
- acetylspiramycin results in increased lipid droplet formation, in Liver (PMID 32454074)
